Kinetic measurements of one enzymatic reaction
Escherichia coli: homoserine O-succinyltransferase (EC 2.3.1.46), metAS (P07623). Source: Enzyme-catalyzed acylation of homoserine: mechanistic characterization of the Escherichia coli metA-encoded homoserine transsuccinylase (PMID 10572016).
  - forward direction; rate law Michaelis-Menten; recombinant; pH 7.5, 25 °C; kcat 0.015 ± 0.007 s^-1, kcat/Km(L-Threonine) 0.49 M^-1 s^-1, Km(L-Threonine) 0.031 ± 0.018 M

Reaction: L-Threonine + Succinyl-CoA <-> Coenzyme A + O-Succinyl-L-threonine (SABIO-RK)